Gamma-carboxyglutamic acid
Organism: Homo sapiens
Source: UniProt keyword, keyword

Members (17):
- BGLAP, F10, F2, F7, F9, GAS6, ITIH2, MGP, POSTN, PROC, PROS1, PROZ, PRRG2, PRRG3, PRRG4, TGFBI, TTR